4-(5-benzo(1,3)dioxol-5-yl-4-pyridin-2-yl-1H-imidazol-2-yl)benzamide (part 105 of 119)
Homo sapiens, Comparative Toxicogenomics Database, MeSH C459179

- [NOG protein co-treated with Valproic Acid co-treated with dorsomorphin co-treated with 4-(5-benzo(1,3)dioxol-5-yl-4-pyridin-2-yl-1H-imidazol-2-yl)benzamide] affects the expression of ZMYM6 mRNA (PMID 27188386)
- [NOG protein co-treated with Valproic Acid co-treated with dorsomorphin co-treated with 4-(5-benzo(1,3)dioxol-5-yl-4-pyridin-2-yl-1H-imidazol-2-yl)benzamide] results in decreased expression of NOS2 mRNA (PMID 27188386)
- [NOG protein co-treated with Valproic Acid co-treated with dorsomorphin co-treated with 4-(5-benzo(1,3)dioxol-5-yl-4-pyridin-2-yl-1H-imidazol-2-yl)benzamide] results in decreased expression of NOVA1 mRNA (PMID 27188386)
- [NOG protein co-treated with Valproic Acid co-treated with dorsomorphin co-treated with 4-(5-benzo(1,3)dioxol-5-yl-4-pyridin-2-yl-1H-imidazol-2-yl)benzamide] results in decreased expression of NPR2 mRNA (PMID 27188386)
- [NOG protein co-treated with Valproic Acid co-treated with dorsomorphin co-treated with 4-(5-benzo(1,3)dioxol-5-yl-4-pyridin-2-yl-1H-imidazol-2-yl)benzamide] results in decreased expression of NPY2R mRNA (PMID 27188386)
- [NOG protein co-treated with Valproic Acid co-treated with dorsomorphin co-treated with 4-(5-benzo(1,3)dioxol-5-yl-4-pyridin-2-yl-1H-imidazol-2-yl)benzamide] results in decreased expression of NR1D2 mRNA (PMID 27188386)
- [NOG protein co-treated with Valproic Acid co-treated with dorsomorphin co-treated with 4-(5-benzo(1,3)dioxol-5-yl-4-pyridin-2-yl-1H-imidazol-2-yl)benzamide] results in decreased expression of NR2C1 mRNA (PMID 27188386)
- [NOG protein co-treated with Valproic Acid co-treated with dorsomorphin co-treated with 4-(5-benzo(1,3)dioxol-5-yl-4-pyridin-2-yl-1H-imidazol-2-yl)benzamide] results in decreased expression of NR2C2 mRNA (PMID 27188386)
- [NOG protein co-treated with Valproic Acid co-treated with dorsomorphin co-treated with 4-(5-benzo(1,3)dioxol-5-yl-4-pyridin-2-yl-1H-imidazol-2-yl)benzamide] results in decreased expression of NR2E1 mRNA (PMID 27188386)
- [NOG protein co-treated with Valproic Acid co-treated with dorsomorphin co-treated with 4-(5-benzo(1,3)dioxol-5-yl-4-pyridin-2-yl-1H-imidazol-2-yl)benzamide] results in decreased expression of NR2F1-AS1 mRNA (PMID 27188386)
- [NOG protein co-treated with Valproic Acid co-treated with dorsomorphin co-treated with 4-(5-benzo(1,3)dioxol-5-yl-4-pyridin-2-yl-1H-imidazol-2-yl)benzamide] results in decreased expression of NR2F2-AS1 mRNA (PMID 27188386)
- [NOG protein co-treated with Valproic Acid co-treated with dorsomorphin co-treated with 4-(5-benzo(1,3)dioxol-5-yl-4-pyridin-2-yl-1H-imidazol-2-yl)benzamide] results in decreased expression of NR2F2 mRNA (PMID 27188386)
- [NOG protein co-treated with Valproic Acid co-treated with dorsomorphin co-treated with 4-(5-benzo(1,3)dioxol-5-yl-4-pyridin-2-yl-1H-imidazol-2-yl)benzamide] results in decreased expression of NRDE2 mRNA (PMID 27188386)
- [NOG protein co-treated with Valproic Acid co-treated with dorsomorphin co-treated with 4-(5-benzo(1,3)dioxol-5-yl-4-pyridin-2-yl-1H-imidazol-2-yl)benzamide] results in decreased expression of NRG1 mRNA (PMID 27188386)
- [NOG protein co-treated with Valproic Acid co-treated with dorsomorphin co-treated with 4-(5-benzo(1,3)dioxol-5-yl-4-pyridin-2-yl-1H-imidazol-2-yl)benzamide] results in decreased expression of NRG2 mRNA (PMID 27188386)
- [NOG protein co-treated with Valproic Acid co-treated with dorsomorphin co-treated with 4-(5-benzo(1,3)dioxol-5-yl-4-pyridin-2-yl-1H-imidazol-2-yl)benzamide] results in decreased expression of NRIP3 mRNA (PMID 27188386)
- [NOG protein co-treated with Valproic Acid co-treated with dorsomorphin co-treated with 4-(5-benzo(1,3)dioxol-5-yl-4-pyridin-2-yl-1H-imidazol-2-yl)benzamide] results in decreased expression of NSD2 mRNA (PMID 27188386)
- [NOG protein co-treated with Valproic Acid co-treated with dorsomorphin co-treated with 4-(5-benzo(1,3)dioxol-5-yl-4-pyridin-2-yl-1H-imidazol-2-yl)benzamide] results in decreased expression of NSMAF mRNA (PMID 27188386)
- [NOG protein co-treated with Valproic Acid co-treated with dorsomorphin co-treated with 4-(5-benzo(1,3)dioxol-5-yl-4-pyridin-2-yl-1H-imidazol-2-yl)benzamide] results in decreased expression of NSUN7 mRNA (PMID 27188386)
- [NOG protein co-treated with Valproic Acid co-treated with dorsomorphin co-treated with 4-(5-benzo(1,3)dioxol-5-yl-4-pyridin-2-yl-1H-imidazol-2-yl)benzamide] results in decreased expression of NUFIP2 mRNA (PMID 27188386)
- [NOG protein co-treated with Valproic Acid co-treated with dorsomorphin co-treated with 4-(5-benzo(1,3)dioxol-5-yl-4-pyridin-2-yl-1H-imidazol-2-yl)benzamide] results in decreased expression of NUMA1 mRNA (PMID 27188386)
- [NOG protein co-treated with Valproic Acid co-treated with dorsomorphin co-treated with 4-(5-benzo(1,3)dioxol-5-yl-4-pyridin-2-yl-1H-imidazol-2-yl)benzamide] results in decreased expression of NUP88 mRNA (PMID 27188386)
- [NOG protein co-treated with Valproic Acid co-treated with dorsomorphin co-treated with 4-(5-benzo(1,3)dioxol-5-yl-4-pyridin-2-yl-1H-imidazol-2-yl)benzamide] results in decreased expression of NUTF2 mRNA (PMID 27188386)
- [NOG protein co-treated with Valproic Acid co-treated with dorsomorphin co-treated with 4-(5-benzo(1,3)dioxol-5-yl-4-pyridin-2-yl-1H-imidazol-2-yl)benzamide] results in decreased expression of OCLN mRNA (PMID 27188386)
- [NOG protein co-treated with Valproic Acid co-treated with dorsomorphin co-treated with 4-(5-benzo(1,3)dioxol-5-yl-4-pyridin-2-yl-1H-imidazol-2-yl)benzamide] results in decreased expression of ODAD2 mRNA (PMID 27188386)
- [NOG protein co-treated with Valproic Acid co-treated with dorsomorphin co-treated with 4-(5-benzo(1,3)dioxol-5-yl-4-pyridin-2-yl-1H-imidazol-2-yl)benzamide] results in decreased expression of OGA mRNA (PMID 27188386)
- [NOG protein co-treated with Valproic Acid co-treated with dorsomorphin co-treated with 4-(5-benzo(1,3)dioxol-5-yl-4-pyridin-2-yl-1H-imidazol-2-yl)benzamide] results in decreased expression of OGFOD1 mRNA (PMID 27188386)
- [NOG protein co-treated with Valproic Acid co-treated with dorsomorphin co-treated with 4-(5-benzo(1,3)dioxol-5-yl-4-pyridin-2-yl-1H-imidazol-2-yl)benzamide] results in decreased expression of OLA1 mRNA (PMID 27188386)
- [NOG protein co-treated with Valproic Acid co-treated with dorsomorphin co-treated with 4-(5-benzo(1,3)dioxol-5-yl-4-pyridin-2-yl-1H-imidazol-2-yl)benzamide] results in decreased expression of OLMALINC mRNA (PMID 27188386)
- [NOG protein co-treated with Valproic Acid co-treated with dorsomorphin co-treated with 4-(5-benzo(1,3)dioxol-5-yl-4-pyridin-2-yl-1H-imidazol-2-yl)benzamide] results in decreased expression of ORAI3 mRNA (PMID 27188386)
- [NOG protein co-treated with Valproic Acid co-treated with dorsomorphin co-treated with 4-(5-benzo(1,3)dioxol-5-yl-4-pyridin-2-yl-1H-imidazol-2-yl)benzamide] results in decreased expression of OSBP2 mRNA (PMID 27188386)
- [NOG protein co-treated with Valproic Acid co-treated with dorsomorphin co-treated with 4-(5-benzo(1,3)dioxol-5-yl-4-pyridin-2-yl-1H-imidazol-2-yl)benzamide] results in decreased expression of OSGIN2 mRNA (PMID 27188386)
- [NOG protein co-treated with Valproic Acid co-treated with dorsomorphin co-treated with 4-(5-benzo(1,3)dioxol-5-yl-4-pyridin-2-yl-1H-imidazol-2-yl)benzamide] results in decreased expression of OTUB1 mRNA (PMID 27188386)
- [NOG protein co-treated with Valproic Acid co-treated with dorsomorphin co-treated with 4-(5-benzo(1,3)dioxol-5-yl-4-pyridin-2-yl-1H-imidazol-2-yl)benzamide] results in decreased expression of OTUB2 mRNA (PMID 27188386)
- [NOG protein co-treated with Valproic Acid co-treated with dorsomorphin co-treated with 4-(5-benzo(1,3)dioxol-5-yl-4-pyridin-2-yl-1H-imidazol-2-yl)benzamide] results in decreased expression of OTX1 mRNA (PMID 27188386)
- [NOG protein co-treated with Valproic Acid co-treated with dorsomorphin co-treated with 4-(5-benzo(1,3)dioxol-5-yl-4-pyridin-2-yl-1H-imidazol-2-yl)benzamide] results in decreased expression of OTX2-AS1 mRNA (PMID 27188386)
- [NOG protein co-treated with Valproic Acid co-treated with dorsomorphin co-treated with 4-(5-benzo(1,3)dioxol-5-yl-4-pyridin-2-yl-1H-imidazol-2-yl)benzamide] results in decreased expression of OTX2 mRNA (PMID 27188386)
- [NOG protein co-treated with Valproic Acid co-treated with dorsomorphin co-treated with 4-(5-benzo(1,3)dioxol-5-yl-4-pyridin-2-yl-1H-imidazol-2-yl)benzamide] results in decreased expression of P2RX4 mRNA (PMID 27188386)
- [NOG protein co-treated with Valproic Acid co-treated with dorsomorphin co-treated with 4-(5-benzo(1,3)dioxol-5-yl-4-pyridin-2-yl-1H-imidazol-2-yl)benzamide] results in decreased expression of P4HTM mRNA (PMID 27188386)
- [NOG protein co-treated with Valproic Acid co-treated with dorsomorphin co-treated with 4-(5-benzo(1,3)dioxol-5-yl-4-pyridin-2-yl-1H-imidazol-2-yl)benzamide] results in decreased expression of PABPN1 mRNA (PMID 27188386)
- [NOG protein co-treated with Valproic Acid co-treated with dorsomorphin co-treated with 4-(5-benzo(1,3)dioxol-5-yl-4-pyridin-2-yl-1H-imidazol-2-yl)benzamide] results in decreased expression of PAFAH1B1 mRNA (PMID 27188386)
- [NOG protein co-treated with Valproic Acid co-treated with dorsomorphin co-treated with 4-(5-benzo(1,3)dioxol-5-yl-4-pyridin-2-yl-1H-imidazol-2-yl)benzamide] results in decreased expression of PAGR1 mRNA (PMID 27188386)
- [NOG protein co-treated with Valproic Acid co-treated with dorsomorphin co-treated with 4-(5-benzo(1,3)dioxol-5-yl-4-pyridin-2-yl-1H-imidazol-2-yl)benzamide] results in decreased expression of PAMR1 mRNA (PMID 27188386)
- [NOG protein co-treated with Valproic Acid co-treated with dorsomorphin co-treated with 4-(5-benzo(1,3)dioxol-5-yl-4-pyridin-2-yl-1H-imidazol-2-yl)benzamide] results in decreased expression of PAN2 mRNA (PMID 27188386)
- [NOG protein co-treated with Valproic Acid co-treated with dorsomorphin co-treated with 4-(5-benzo(1,3)dioxol-5-yl-4-pyridin-2-yl-1H-imidazol-2-yl)benzamide] results in decreased expression of PAN3-AS1 mRNA (PMID 27188386)
- [NOG protein co-treated with Valproic Acid co-treated with dorsomorphin co-treated with 4-(5-benzo(1,3)dioxol-5-yl-4-pyridin-2-yl-1H-imidazol-2-yl)benzamide] results in decreased expression of PANK4 mRNA (PMID 27188386)
- [NOG protein co-treated with Valproic Acid co-treated with dorsomorphin co-treated with 4-(5-benzo(1,3)dioxol-5-yl-4-pyridin-2-yl-1H-imidazol-2-yl)benzamide] results in decreased expression of PAPOLG mRNA (PMID 27188386)
- [NOG protein co-treated with Valproic Acid co-treated with dorsomorphin co-treated with 4-(5-benzo(1,3)dioxol-5-yl-4-pyridin-2-yl-1H-imidazol-2-yl)benzamide] results in decreased expression of PAPSS2 mRNA (PMID 27188386)
- [NOG protein co-treated with Valproic Acid co-treated with dorsomorphin co-treated with 4-(5-benzo(1,3)dioxol-5-yl-4-pyridin-2-yl-1H-imidazol-2-yl)benzamide] results in decreased expression of PAQR9 mRNA (PMID 27188386)
- [NOG protein co-treated with Valproic Acid co-treated with dorsomorphin co-treated with 4-(5-benzo(1,3)dioxol-5-yl-4-pyridin-2-yl-1H-imidazol-2-yl)benzamide] results in decreased expression of PARD6B mRNA (PMID 27188386)
- [NOG protein co-treated with Valproic Acid co-treated with dorsomorphin co-treated with 4-(5-benzo(1,3)dioxol-5-yl-4-pyridin-2-yl-1H-imidazol-2-yl)benzamide] results in decreased expression of PARD6G-AS1 mRNA (PMID 27188386)
- [NOG protein co-treated with Valproic Acid co-treated with dorsomorphin co-treated with 4-(5-benzo(1,3)dioxol-5-yl-4-pyridin-2-yl-1H-imidazol-2-yl)benzamide] results in decreased expression of PARP11 mRNA (PMID 27188386)
- [NOG protein co-treated with Valproic Acid co-treated with dorsomorphin co-treated with 4-(5-benzo(1,3)dioxol-5-yl-4-pyridin-2-yl-1H-imidazol-2-yl)benzamide] results in decreased expression of PARP8 mRNA (PMID 27188386)
- [NOG protein co-treated with Valproic Acid co-treated with dorsomorphin co-treated with 4-(5-benzo(1,3)dioxol-5-yl-4-pyridin-2-yl-1H-imidazol-2-yl)benzamide] results in decreased expression of PARVA mRNA (PMID 27188386)
- [NOG protein co-treated with Valproic Acid co-treated with dorsomorphin co-treated with 4-(5-benzo(1,3)dioxol-5-yl-4-pyridin-2-yl-1H-imidazol-2-yl)benzamide] results in decreased expression of PATL1 mRNA (PMID 27188386)
- [NOG protein co-treated with Valproic Acid co-treated with dorsomorphin co-treated with 4-(5-benzo(1,3)dioxol-5-yl-4-pyridin-2-yl-1H-imidazol-2-yl)benzamide] results in decreased expression of PATZ1 mRNA (PMID 27188386)
- [NOG protein co-treated with Valproic Acid co-treated with dorsomorphin co-treated with 4-(5-benzo(1,3)dioxol-5-yl-4-pyridin-2-yl-1H-imidazol-2-yl)benzamide] results in decreased expression of PAX6 mRNA (PMID 27188386)
- [NOG protein co-treated with Valproic Acid co-treated with dorsomorphin co-treated with 4-(5-benzo(1,3)dioxol-5-yl-4-pyridin-2-yl-1H-imidazol-2-yl)benzamide] results in decreased expression of PAXIP1-DT mRNA (PMID 27188386)
- [NOG protein co-treated with Valproic Acid co-treated with dorsomorphin co-treated with 4-(5-benzo(1,3)dioxol-5-yl-4-pyridin-2-yl-1H-imidazol-2-yl)benzamide] results in decreased expression of PBLD mRNA (PMID 27188386)
- [NOG protein co-treated with Valproic Acid co-treated with dorsomorphin co-treated with 4-(5-benzo(1,3)dioxol-5-yl-4-pyridin-2-yl-1H-imidazol-2-yl)benzamide] results in decreased expression of PBX2 mRNA (PMID 27188386)
- [NOG protein co-treated with Valproic Acid co-treated with dorsomorphin co-treated with 4-(5-benzo(1,3)dioxol-5-yl-4-pyridin-2-yl-1H-imidazol-2-yl)benzamide] results in decreased expression of PBX3 mRNA (PMID 27188386)
- [NOG protein co-treated with Valproic Acid co-treated with dorsomorphin co-treated with 4-(5-benzo(1,3)dioxol-5-yl-4-pyridin-2-yl-1H-imidazol-2-yl)benzamide] results in decreased expression of PBXIP1 mRNA (PMID 27188386)
- [NOG protein co-treated with Valproic Acid co-treated with dorsomorphin co-treated with 4-(5-benzo(1,3)dioxol-5-yl-4-pyridin-2-yl-1H-imidazol-2-yl)benzamide] results in decreased expression of PCBD1 mRNA (PMID 27188386)
- [NOG protein co-treated with Valproic Acid co-treated with dorsomorphin co-treated with 4-(5-benzo(1,3)dioxol-5-yl-4-pyridin-2-yl-1H-imidazol-2-yl)benzamide] results in decreased expression of PCDHA2 mRNA (PMID 27188386)
- [NOG protein co-treated with Valproic Acid co-treated with dorsomorphin co-treated with 4-(5-benzo(1,3)dioxol-5-yl-4-pyridin-2-yl-1H-imidazol-2-yl)benzamide] results in decreased expression of PCDHB10 mRNA (PMID 27188386)
- [NOG protein co-treated with Valproic Acid co-treated with dorsomorphin co-treated with 4-(5-benzo(1,3)dioxol-5-yl-4-pyridin-2-yl-1H-imidazol-2-yl)benzamide] results in decreased expression of PCDHB14 mRNA (PMID 27188386)
- [NOG protein co-treated with Valproic Acid co-treated with dorsomorphin co-treated with 4-(5-benzo(1,3)dioxol-5-yl-4-pyridin-2-yl-1H-imidazol-2-yl)benzamide] results in decreased expression of PCDHB15 mRNA (PMID 27188386)
- [NOG protein co-treated with Valproic Acid co-treated with dorsomorphin co-treated with 4-(5-benzo(1,3)dioxol-5-yl-4-pyridin-2-yl-1H-imidazol-2-yl)benzamide] results in decreased expression of PCDHB2 mRNA (PMID 27188386)
- [NOG protein co-treated with Valproic Acid co-treated with dorsomorphin co-treated with 4-(5-benzo(1,3)dioxol-5-yl-4-pyridin-2-yl-1H-imidazol-2-yl)benzamide] results in decreased expression of PCDHB4 mRNA (PMID 27188386)
- [NOG protein co-treated with Valproic Acid co-treated with dorsomorphin co-treated with 4-(5-benzo(1,3)dioxol-5-yl-4-pyridin-2-yl-1H-imidazol-2-yl)benzamide] results in decreased expression of PCDHB7 mRNA (PMID 27188386)
- [NOG protein co-treated with Valproic Acid co-treated with dorsomorphin co-treated with 4-(5-benzo(1,3)dioxol-5-yl-4-pyridin-2-yl-1H-imidazol-2-yl)benzamide] results in decreased expression of PCED1A mRNA (PMID 27188386)
- [NOG protein co-treated with Valproic Acid co-treated with dorsomorphin co-treated with 4-(5-benzo(1,3)dioxol-5-yl-4-pyridin-2-yl-1H-imidazol-2-yl)benzamide] results in decreased expression of PCGF2 mRNA (PMID 27188386)
- [NOG protein co-treated with Valproic Acid co-treated with dorsomorphin co-treated with 4-(5-benzo(1,3)dioxol-5-yl-4-pyridin-2-yl-1H-imidazol-2-yl)benzamide] results in decreased expression of PCM1 mRNA (PMID 27188386)
- [NOG protein co-treated with Valproic Acid co-treated with dorsomorphin co-treated with 4-(5-benzo(1,3)dioxol-5-yl-4-pyridin-2-yl-1H-imidazol-2-yl)benzamide] results in decreased expression of PCMTD1 mRNA (PMID 27188386)
- [NOG protein co-treated with Valproic Acid co-treated with dorsomorphin co-treated with 4-(5-benzo(1,3)dioxol-5-yl-4-pyridin-2-yl-1H-imidazol-2-yl)benzamide] results in decreased expression of PCNX1 mRNA (PMID 27188386)
- [NOG protein co-treated with Valproic Acid co-treated with dorsomorphin co-treated with 4-(5-benzo(1,3)dioxol-5-yl-4-pyridin-2-yl-1H-imidazol-2-yl)benzamide] results in decreased expression of PCSK9 mRNA (PMID 27188386)
- [NOG protein co-treated with Valproic Acid co-treated with dorsomorphin co-treated with 4-(5-benzo(1,3)dioxol-5-yl-4-pyridin-2-yl-1H-imidazol-2-yl)benzamide] results in decreased expression of PDCD4-AS1 mRNA (PMID 27188386)
- [NOG protein co-treated with Valproic Acid co-treated with dorsomorphin co-treated with 4-(5-benzo(1,3)dioxol-5-yl-4-pyridin-2-yl-1H-imidazol-2-yl)benzamide] results in decreased expression of PDCD4 mRNA (PMID 27188386)
- [NOG protein co-treated with Valproic Acid co-treated with dorsomorphin co-treated with 4-(5-benzo(1,3)dioxol-5-yl-4-pyridin-2-yl-1H-imidazol-2-yl)benzamide] results in decreased expression of PDCD6 mRNA (PMID 27188386)
- [NOG protein co-treated with Valproic Acid co-treated with dorsomorphin co-treated with 4-(5-benzo(1,3)dioxol-5-yl-4-pyridin-2-yl-1H-imidazol-2-yl)benzamide] results in decreased expression of PDE10A mRNA (PMID 27188386)
- [NOG protein co-treated with Valproic Acid co-treated with dorsomorphin co-treated with 4-(5-benzo(1,3)dioxol-5-yl-4-pyridin-2-yl-1H-imidazol-2-yl)benzamide] results in decreased expression of PDE7A mRNA (PMID 27188386)
- [NOG protein co-treated with Valproic Acid co-treated with dorsomorphin co-treated with 4-(5-benzo(1,3)dioxol-5-yl-4-pyridin-2-yl-1H-imidazol-2-yl)benzamide] results in decreased expression of PDIK1L mRNA (PMID 27188386)
- [NOG protein co-treated with Valproic Acid co-treated with dorsomorphin co-treated with 4-(5-benzo(1,3)dioxol-5-yl-4-pyridin-2-yl-1H-imidazol-2-yl)benzamide] results in decreased expression of PDLIM5 mRNA (PMID 27188386)
- [NOG protein co-treated with Valproic Acid co-treated with dorsomorphin co-treated with 4-(5-benzo(1,3)dioxol-5-yl-4-pyridin-2-yl-1H-imidazol-2-yl)benzamide] results in decreased expression of PDLIM7 mRNA (PMID 27188386)
- [NOG protein co-treated with Valproic Acid co-treated with dorsomorphin co-treated with 4-(5-benzo(1,3)dioxol-5-yl-4-pyridin-2-yl-1H-imidazol-2-yl)benzamide] results in decreased expression of PDS5A mRNA (PMID 27188386)
- [NOG protein co-treated with Valproic Acid co-treated with dorsomorphin co-treated with 4-(5-benzo(1,3)dioxol-5-yl-4-pyridin-2-yl-1H-imidazol-2-yl)benzamide] results in decreased expression of PER2 mRNA (PMID 27188386)
- [NOG protein co-treated with Valproic Acid co-treated with dorsomorphin co-treated with 4-(5-benzo(1,3)dioxol-5-yl-4-pyridin-2-yl-1H-imidazol-2-yl)benzamide] results in decreased expression of PER3 mRNA (PMID 27188386)
- [NOG protein co-treated with Valproic Acid co-treated with dorsomorphin co-treated with 4-(5-benzo(1,3)dioxol-5-yl-4-pyridin-2-yl-1H-imidazol-2-yl)benzamide] results in decreased expression of PEX13 mRNA (PMID 27188386)
- [NOG protein co-treated with Valproic Acid co-treated with dorsomorphin co-treated with 4-(5-benzo(1,3)dioxol-5-yl-4-pyridin-2-yl-1H-imidazol-2-yl)benzamide] results in decreased expression of PEX19 mRNA (PMID 27188386)
- [NOG protein co-treated with Valproic Acid co-treated with dorsomorphin co-treated with 4-(5-benzo(1,3)dioxol-5-yl-4-pyridin-2-yl-1H-imidazol-2-yl)benzamide] results in decreased expression of PEX2 mRNA (PMID 27188386)
- [NOG protein co-treated with Valproic Acid co-treated with dorsomorphin co-treated with 4-(5-benzo(1,3)dioxol-5-yl-4-pyridin-2-yl-1H-imidazol-2-yl)benzamide] results in decreased expression of PFKFB1 mRNA (PMID 27188386)
- [NOG protein co-treated with Valproic Acid co-treated with dorsomorphin co-treated with 4-(5-benzo(1,3)dioxol-5-yl-4-pyridin-2-yl-1H-imidazol-2-yl)benzamide] results in decreased expression of PGAP1 mRNA (PMID 27188386)
- [NOG protein co-treated with Valproic Acid co-treated with dorsomorphin co-treated with 4-(5-benzo(1,3)dioxol-5-yl-4-pyridin-2-yl-1H-imidazol-2-yl)benzamide] results in decreased expression of PGAP3 mRNA (PMID 27188386)
- [NOG protein co-treated with Valproic Acid co-treated with dorsomorphin co-treated with 4-(5-benzo(1,3)dioxol-5-yl-4-pyridin-2-yl-1H-imidazol-2-yl)benzamide] results in decreased expression of PGM5 mRNA (PMID 27188386)
- [NOG protein co-treated with Valproic Acid co-treated with dorsomorphin co-treated with 4-(5-benzo(1,3)dioxol-5-yl-4-pyridin-2-yl-1H-imidazol-2-yl)benzamide] results in decreased expression of PHACTR2 mRNA (PMID 27188386)
- [NOG protein co-treated with Valproic Acid co-treated with dorsomorphin co-treated with 4-(5-benzo(1,3)dioxol-5-yl-4-pyridin-2-yl-1H-imidazol-2-yl)benzamide] results in decreased expression of PHC2 mRNA (PMID 27188386)
- [NOG protein co-treated with Valproic Acid co-treated with dorsomorphin co-treated with 4-(5-benzo(1,3)dioxol-5-yl-4-pyridin-2-yl-1H-imidazol-2-yl)benzamide] results in decreased expression of PHF10 mRNA (PMID 27188386)
- [NOG protein co-treated with Valproic Acid co-treated with dorsomorphin co-treated with 4-(5-benzo(1,3)dioxol-5-yl-4-pyridin-2-yl-1H-imidazol-2-yl)benzamide] results in decreased expression of PHF1 mRNA (PMID 27188386)
- [NOG protein co-treated with Valproic Acid co-treated with dorsomorphin co-treated with 4-(5-benzo(1,3)dioxol-5-yl-4-pyridin-2-yl-1H-imidazol-2-yl)benzamide] results in decreased expression of PHF20L1 mRNA (PMID 27188386)
- [NOG protein co-treated with Valproic Acid co-treated with dorsomorphin co-treated with 4-(5-benzo(1,3)dioxol-5-yl-4-pyridin-2-yl-1H-imidazol-2-yl)benzamide] results in decreased expression of PHF2 mRNA (PMID 27188386)
- [NOG protein co-treated with Valproic Acid co-treated with dorsomorphin co-treated with 4-(5-benzo(1,3)dioxol-5-yl-4-pyridin-2-yl-1H-imidazol-2-yl)benzamide] results in decreased expression of PHIP mRNA (PMID 27188386)
- [NOG protein co-treated with Valproic Acid co-treated with dorsomorphin co-treated with 4-(5-benzo(1,3)dioxol-5-yl-4-pyridin-2-yl-1H-imidazol-2-yl)benzamide] results in decreased expression of PHTF2 mRNA (PMID 27188386)
- [NOG protein co-treated with Valproic Acid co-treated with dorsomorphin co-treated with 4-(5-benzo(1,3)dioxol-5-yl-4-pyridin-2-yl-1H-imidazol-2-yl)benzamide] results in decreased expression of PHYHD1 mRNA (PMID 27188386)
- [NOG protein co-treated with Valproic Acid co-treated with dorsomorphin co-treated with 4-(5-benzo(1,3)dioxol-5-yl-4-pyridin-2-yl-1H-imidazol-2-yl)benzamide] results in decreased expression of PHYKPL mRNA (PMID 27188386)
- [NOG protein co-treated with Valproic Acid co-treated with dorsomorphin co-treated with 4-(5-benzo(1,3)dioxol-5-yl-4-pyridin-2-yl-1H-imidazol-2-yl)benzamide] results in decreased expression of PIAS1 mRNA (PMID 27188386)
- [NOG protein co-treated with Valproic Acid co-treated with dorsomorphin co-treated with 4-(5-benzo(1,3)dioxol-5-yl-4-pyridin-2-yl-1H-imidazol-2-yl)benzamide] results in decreased expression of PIAS3 mRNA (PMID 27188386)
- [NOG protein co-treated with Valproic Acid co-treated with dorsomorphin co-treated with 4-(5-benzo(1,3)dioxol-5-yl-4-pyridin-2-yl-1H-imidazol-2-yl)benzamide] results in decreased expression of PIF1 mRNA (PMID 27188386)
- [NOG protein co-treated with Valproic Acid co-treated with dorsomorphin co-treated with 4-(5-benzo(1,3)dioxol-5-yl-4-pyridin-2-yl-1H-imidazol-2-yl)benzamide] results in decreased expression of PIGL mRNA (PMID 27188386)
- [NOG protein co-treated with Valproic Acid co-treated with dorsomorphin co-treated with 4-(5-benzo(1,3)dioxol-5-yl-4-pyridin-2-yl-1H-imidazol-2-yl)benzamide] results in decreased expression of PIK3CA mRNA (PMID 27188386)
- [NOG protein co-treated with Valproic Acid co-treated with dorsomorphin co-treated with 4-(5-benzo(1,3)dioxol-5-yl-4-pyridin-2-yl-1H-imidazol-2-yl)benzamide] results in decreased expression of PIP5K1B mRNA (PMID 27188386)
- [NOG protein co-treated with Valproic Acid co-treated with dorsomorphin co-treated with 4-(5-benzo(1,3)dioxol-5-yl-4-pyridin-2-yl-1H-imidazol-2-yl)benzamide] results in decreased expression of PITPNM3 mRNA (PMID 27188386)
- [NOG protein co-treated with Valproic Acid co-treated with dorsomorphin co-treated with 4-(5-benzo(1,3)dioxol-5-yl-4-pyridin-2-yl-1H-imidazol-2-yl)benzamide] results in decreased expression of PLAGL2 mRNA (PMID 27188386)
- [NOG protein co-treated with Valproic Acid co-treated with dorsomorphin co-treated with 4-(5-benzo(1,3)dioxol-5-yl-4-pyridin-2-yl-1H-imidazol-2-yl)benzamide] results in decreased expression of PLCH1 mRNA (PMID 27188386)
- [NOG protein co-treated with Valproic Acid co-treated with dorsomorphin co-treated with 4-(5-benzo(1,3)dioxol-5-yl-4-pyridin-2-yl-1H-imidazol-2-yl)benzamide] results in decreased expression of PLEKHA1 mRNA (PMID 27188386)
- [NOG protein co-treated with Valproic Acid co-treated with dorsomorphin co-treated with 4-(5-benzo(1,3)dioxol-5-yl-4-pyridin-2-yl-1H-imidazol-2-yl)benzamide] results in decreased expression of PLEKHA3 mRNA (PMID 27188386)
- [NOG protein co-treated with Valproic Acid co-treated with dorsomorphin co-treated with 4-(5-benzo(1,3)dioxol-5-yl-4-pyridin-2-yl-1H-imidazol-2-yl)benzamide] results in decreased expression of PLEKHM3 mRNA (PMID 27188386)
- [NOG protein co-treated with Valproic Acid co-treated with dorsomorphin co-treated with 4-(5-benzo(1,3)dioxol-5-yl-4-pyridin-2-yl-1H-imidazol-2-yl)benzamide] results in decreased expression of PLPP4 mRNA (PMID 27188386)
- [NOG protein co-treated with Valproic Acid co-treated with dorsomorphin co-treated with 4-(5-benzo(1,3)dioxol-5-yl-4-pyridin-2-yl-1H-imidazol-2-yl)benzamide] results in decreased expression of PLPP5 mRNA (PMID 27188386)
- [NOG protein co-treated with Valproic Acid co-treated with dorsomorphin co-treated with 4-(5-benzo(1,3)dioxol-5-yl-4-pyridin-2-yl-1H-imidazol-2-yl)benzamide] results in decreased expression of PLPP7 mRNA (PMID 27188386)
- [NOG protein co-treated with Valproic Acid co-treated with dorsomorphin co-treated with 4-(5-benzo(1,3)dioxol-5-yl-4-pyridin-2-yl-1H-imidazol-2-yl)benzamide] results in decreased expression of PLXDC2 mRNA (PMID 27188386)
- [NOG protein co-treated with Valproic Acid co-treated with dorsomorphin co-treated with 4-(5-benzo(1,3)dioxol-5-yl-4-pyridin-2-yl-1H-imidazol-2-yl)benzamide] results in decreased expression of PLXNC1 mRNA (PMID 27188386)
- [NOG protein co-treated with Valproic Acid co-treated with dorsomorphin co-treated with 4-(5-benzo(1,3)dioxol-5-yl-4-pyridin-2-yl-1H-imidazol-2-yl)benzamide] results in decreased expression of PMS1 mRNA (PMID 27188386)
- [NOG protein co-treated with Valproic Acid co-treated with dorsomorphin co-treated with 4-(5-benzo(1,3)dioxol-5-yl-4-pyridin-2-yl-1H-imidazol-2-yl)benzamide] results in decreased expression of PMS2P2 mRNA (PMID 27188386)
- [NOG protein co-treated with Valproic Acid co-treated with dorsomorphin co-treated with 4-(5-benzo(1,3)dioxol-5-yl-4-pyridin-2-yl-1H-imidazol-2-yl)benzamide] results in decreased expression of PNCK mRNA (PMID 27188386)
- [NOG protein co-treated with Valproic Acid co-treated with dorsomorphin co-treated with 4-(5-benzo(1,3)dioxol-5-yl-4-pyridin-2-yl-1H-imidazol-2-yl)benzamide] results in decreased expression of PNISR mRNA (PMID 27188386)
- [NOG protein co-treated with Valproic Acid co-treated with dorsomorphin co-treated with 4-(5-benzo(1,3)dioxol-5-yl-4-pyridin-2-yl-1H-imidazol-2-yl)benzamide] results in decreased expression of PNMA8A mRNA (PMID 27188386)
- [NOG protein co-treated with Valproic Acid co-treated with dorsomorphin co-treated with 4-(5-benzo(1,3)dioxol-5-yl-4-pyridin-2-yl-1H-imidazol-2-yl)benzamide] results in decreased expression of PNN mRNA (PMID 27188386)
- [NOG protein co-treated with Valproic Acid co-treated with dorsomorphin co-treated with 4-(5-benzo(1,3)dioxol-5-yl-4-pyridin-2-yl-1H-imidazol-2-yl)benzamide] results in decreased expression of POFUT2 mRNA (PMID 27188386)
- [NOG protein co-treated with Valproic Acid co-treated with dorsomorphin co-treated with 4-(5-benzo(1,3)dioxol-5-yl-4-pyridin-2-yl-1H-imidazol-2-yl)benzamide] results in decreased expression of POGZ mRNA (PMID 27188386)
- [NOG protein co-treated with Valproic Acid co-treated with dorsomorphin co-treated with 4-(5-benzo(1,3)dioxol-5-yl-4-pyridin-2-yl-1H-imidazol-2-yl)benzamide] results in decreased expression of POU2F1 mRNA (PMID 27188386)
- [NOG protein co-treated with Valproic Acid co-treated with dorsomorphin co-treated with 4-(5-benzo(1,3)dioxol-5-yl-4-pyridin-2-yl-1H-imidazol-2-yl)benzamide] results in decreased expression of POU3F1 mRNA (PMID 27188386)
- [NOG protein co-treated with Valproic Acid co-treated with dorsomorphin co-treated with 4-(5-benzo(1,3)dioxol-5-yl-4-pyridin-2-yl-1H-imidazol-2-yl)benzamide] results in decreased expression of POU4F1 mRNA (PMID 27188386)
- [NOG protein co-treated with Valproic Acid co-treated with dorsomorphin co-treated with 4-(5-benzo(1,3)dioxol-5-yl-4-pyridin-2-yl-1H-imidazol-2-yl)benzamide] results in decreased expression of PPFIA4 mRNA (PMID 27188386)
- [NOG protein co-treated with Valproic Acid co-treated with dorsomorphin co-treated with 4-(5-benzo(1,3)dioxol-5-yl-4-pyridin-2-yl-1H-imidazol-2-yl)benzamide] results in decreased expression of PPIE mRNA (PMID 27188386)
